INHBE: innate immunity interactions
Curated in InnateDB. Organism: Homo sapiens.

INHBE interacts with CEBPB (physical association; INHBE dna). chromatin immunoprecipitation assay, hepatocyte, hepatoma cell line, PMID 19703474